Current relevance of hypoxia in head and neck cancer
Current relevance of hypoxia in head and neck cancer. Marius G. Bredell, et al. Oncotarget. 2016 Aug 2;7(31):50781-50804. PMC5226620, F3

. Hypoxic related biomarkers that may play a role in the hypoxic pathway leading to increased tumor aggressivity.

Possible Homo sapiens genes, matched automatically to the figure's text: SPP1, HIF1A, SETD2, ARNT, VEGFA, VEGFB, VEGFC, VEGFD, PGF, CA9, SLC2A1
